Text mining of the figure suggests these Homo sapiens genes: GLI1, SMO, SMOX, PTCH1, VEGFA, VEGFB, VEGFC, VEGFD, PGF, IGF1, DHH, IHH, SHH

Caption: Hedgehog signaling pathway in cancers -Type III- Paracrine Ligand-dependent cancers
Paper: Hedgehog signaling pathway: A novel target for cancer therapy: Vismodegib, a promising therapeutic option in treatment of basal cell carcinomas. Afroz Abidi. Indian J Pharmacol. 2014 Jan-Feb;46(1):3-12. PMC3912804, F2c
Pathway figure: Hedgehog signaling pathway in cancers -Type III- Paracrine Ligand-dependent cancers
